Cholesterol, VLDL
Mesocricetus auratus, Comparative Toxicogenomics Database, MeSH D015243

Effects on cell and tissue processes:
- [[Coconut Oil co-treated with Cholesterol, Dietary co-treated with Cholic Acid] results in increased positive regulation of lipoprotein metabolic process] which results in increased abundance of Cholesterol, VLDL, in Plasma (PMID 25218494)
- geraniol inhibits the reaction [[[Coconut Oil co-treated with Cholesterol, Dietary co-treated with Cholic Acid] results in increased positive regulation of lipoprotein metabolic process] which results in increased abundance of Cholesterol, VLDL], in Plasma (PMID 25218494)
